Cannabinoid receptor 1
Homo sapiens, CORUM

Synonyms: CNR1 homodimer
Functions: G protein-coupled receptor signaling pathway; cannabinoid signaling pathway
Drugs: Paracetamol, following deacetylation to p-aminophenol, is transformed to AM404 in the brain and the spinal cord after a fatty acid amide hydrolase (FAAH)-dependent conjugation with arachidonic acid. Correspondingly, cannabinoid CB1 receptors have been indicated to mediate systemic and local antinociceptive effects of paracetamol. Furthermore, FAAH-dependent metabolism into AM404 and reinforcement of descending serotonergic pathways by the endocannabinoid system through activation of CB1 receptors by this metabolite are suggested to participate in paracetamol analgesia (PMID: 24399199). Nabilone is a potent agonist for the CB1 cannabinoid receptor, which is involved in the regulation of nausea and vomiting, appetite, movement and pain (PMID: 20402993). Dronabinol, a nonselective cannabinoid receptor agonist, inhibits gastric emptying and colonic motility in healthy humans (PMID: 22288893). In humans, the cannabinoid receptor CB1 antagonist rimonabant increases the risk of depressed mood disorders and anxiety (PMID: 19242408).
Cell line: CHO cells
Purification: bioluminescence resonance energy transfer
Reference: PMID 24530395

Subunits (1):
- CNR1 (cannabinoid receptor 1): Cannabinoid receptor 1; 2 copies
